Reaction: Nitroethane + O2 <-> Acetaldehyde + Nitrite (SABIO-RK)

Neurospora crassa: nitronate monooxygenase (EC 1.13.12.16).
  - O2 + Nitroethane => Acetaldehyde + Nitrite; pH 8, 30 °C; kcat 32 s^-1, Km(Nitroethane) 0.023 M
  - Nitroethane + O2 => Acetaldehyde + Nitrite; pH 6.5, 30 °C; Km(Nitroethane) 0.006 M, kcat 2000 s^-1
Neurospora crassa: nitronate monooxygenase (EC 1.13.12.16), ncd-2 (Q01284). Source: Involvement of a flavosemiquinone in the enzymatic oxidation of nitroalkanes catalyzed by 2-nitropropane dioxygenase (PMID 15582992).
  - O2 + Nitroethane => Acetaldehyde + Nitrite
  - O2 + Nitroethane => Nitrite + Acetaldehyde
  - O2 + Nitroethane => Nitrite + Acetaldehyde; rate law Sequential; recombinant; pH 8, 30 °C; kcat 11 ± 1 s^-1, Km(O2) 4.9e-06 ± 2e-07 M, kcat/Km(O2) 2.2e+06 ± 1e+05 M^-1 s^-1, Ki(Nitroethane) 0.011 ± 0.001 M, Km(Nitroethane) 0.019 ± 0.001 M, kcat/Km(Nitroethane) 560 ± 10 M^-1 s^-1
  - Nitroethane + O2 => Acetaldehyde + Nitrite; rate law Michaelis-Menten; recombinant; pH 8, 30 °C; kcat 14 ± 1 s^-1, Km(Nitroethane) 0.029 ± 0.002 M, kcat/Km(Nitroethane) 480 ± 20 M^-1 s^-1